Raptor in lymphocytes differentiation and function
The role of Raptor in lymphocytes differentiation and function. Jianing Tang, et al. Front Immunol. 2023;14:1146628. PMC10239924, F5

(A) The deficiency of Raptor downregulated the amount of CD122 on the NK cell surface. Raptor-mTORC1 signaling pathway play its role in NK cell differentiation via downstream effectors including E4BP4, T-bet, and IL-15, which is essentially needed during NK cell differentiation process. (B) mTORC1 is essential for early and late-stage development of NK cells via regulating E4BP4 and T-bet, while mTORC2 is only necessary for very early NK cell development through regulating T-bet.
